Reaction: 1-piperideine + NH4(+) + H2O2 = O2 + cadaverine
Mass and charge balanced.

The same reaction in each source database:
- ModelSEED: O2 + Cadaverine = NH3 + H2O2 + Piperideine

Names: Diamine oxidase; DIAOX

Source identifiers: ModelSEED rxn13825
MetaNetX MNXR137746
